Kinetic measurements of one enzymatic reaction
Arabidopsis thaliana: In phosphorous-containing anhydrides (EC 3.6.1), NUDT1 (Q9CA40). Source: A nudix enzyme removes pyrophosphate from dihydroneopterin triphosphate in the folate synthesis pathway of bacteria and plants (PMID 15611104).
  forward direction; cofactor Mg2+
Methanocaldococcus jannaschii: nucleoside-triphosphate diphosphatase (EC 3.6.1.9), MJ0226 (Q57679). Source: Structure-based identification of a novel NTPase from Methanococcus jannaschii (PMID 10404228).
  forward direction; recombinant; pH 7.6, 80 °C; concentration(unknown compound) 0.0001558 M, Km(dTTP) 0.0003 M, kcat 1.77 s^-1, kcat/Km(dTTP) 5900 M^-1 s^-1

Reaction: H2O + dTTP <-> Diphosphate + Thiamine monophosphate (SABIO-RK)